Pyrones
Rattus norvegicus, Comparative Toxicogenomics Database, MeSH D011753

Pyrones results in decreased susceptibility to protein:
- Il1b, Tnf (PMID 21296074)

Pyrones results in increased susceptibility to protein:
- Tnf (PMID 21296074)

Interactions in context:
- Pyrones inhibits the reaction [TNF protein results in increased phosphorylation of NFKBIA protein] (PMID 21296074)
- Pyrones inhibits the reaction [TNF protein affects the localization of and results in increased phosphorylation of RELA protein] (PMID 21296074)
- [6-methoxycomaparvin co-treated with Pyrones] results in decreased susceptibility to TNF protein (PMID 21296074)
